Enzyme: (R)-2-methylmalate dehydratase
EC 4.2.1.35
Class: Lyases > Carbon-oxygen lyases > Hydro-lyases
Systematic name: (R)-2-methylmalate hydro-lyase (2-methylmaleate-forming)
Also called: citraconate hydratase; citraconase; citramalate hydro-lyase; (-)-citramalate hydro-lyase; (R)-2-methylmalate hydro-lyase

## Reaction
- (R)-2-methylmalate = 2-methylmaleate + H2O

## Reactions in KEGG
- 2-Methylmaleate + H2O <=> D-erythro-3-Methylmalate (R03898)
- (R)-2-Methylmalate <=> 2-Methylmaleate + H2O (R03896)

## Substrates
- (R)-2-methylmalate

## Products
- 2-methylmaleate; H2O

## Pathways
- Valine, leucine and isoleucine biosynthesis (map00290)
- C5-Branched dibasic acid metabolism (map00660)
- Metabolic pathways (map01100)

## Comment
- Requires Fe2+.

## Orthologs
- 3-isopropylmalate/(R)-2-methylmalate dehydratase large subunit (leuC, IPMI-L, K01703): Arabidopsis IIL1; E. coli leuC
- 3-isopropylmalate/(R)-2-methylmalate dehydratase small subunit (leuD, IPMI-S, K01704): Arabidopsis AT2G43090; E. coli leuD

## History
- EC 4.2.1.35 created 1972

## References
- Subramanian SS and Rao MR. Purification and properties of citraconase. J Biol Chem 243:2367-72 (1968) PMID:4296839
- RAO MR et al. Enzymatic hydration of citraconate to (minus)citramalate. Biochem Biophys Res Commun 12:78-82 (1963) PMID:13973053
